NUP60 (SGD:S000000063)
Organism: Saccharomyces cerevisiae S288C
Type: Gene Ontology causal activity model

Annotated activities:
- NUP60 acts in double-strand break repair [mutant phenotype: PMID 17538013]
- NUP60 acts in nucleocytoplasmic transport [mutant phenotype: PMID 11535617]
- NUP60 acts in poly(A)+ mRNA export from nucleus [mutant phenotype: PMID 21036941]
- NUP60 acts in mRNA export from nucleus in response to heat stress [mutant phenotype: PMID 18258809]
- NUP60 acts in silent mating-type cassette heterochromatin formation [mutant phenotype: PMID 21818277]
- NUP60 acts in NLS-bearing protein import into nucleus [genetic interaction: PMID 15039779]
- NUP60 acts in regulation of protein desumoylation [genetic interaction: PMID 17403926]
- NUP60 acts in intracellular mRNA localization [mutant phenotype: PMID 21036941]
- NUP60 acts in protein export from nucleus [mutant phenotype: PMID 11535617]
- NUP60 acts in chromosome organization [mutant phenotype: PMID 21818277]
- NUP60 acts in telomere tethering at nuclear periphery [mutant phenotype: PMID 21818277]
- NUP60 acts in post-transcriptional tethering of RNA polymerase II gene DNA at nuclear periphery [mutant phenotype: PMID 20932479]
- NUP60 acts in transcription-dependent tethering of RNA polymerase II gene DNA at nuclear periphery [mutant phenotype: PMID 20932479]
- NUP60 has phospholipid binding [direct assay: PMID 17897934]
- NUP60 has structural constituent of nuclear pore [physical interaction: PMID 17418788]
Other statements:
- NUP60 (located in cytosol) [direct assay: PMID 22932476]
- NUP60 (located in nucleus) [direct assay: PMID 22932476]
- NUP60 (part of nuclear pore central transport channel) [direct assay: PMID 18046406]
- NUP60 (part of nuclear pore nuclear basket) [direct assay: PMID 10684247]
- NUP60 (part of nuclear pore) [direct assay: PMID 10684247]
- poly(A)+ mRNA export from nucleus